ascomycin biosynthesis

Organisms with evidence: Streptomyces hygroscopicus
Source: MetaCyc
The source copy stores no step order; order and directions below are inferred from shared metabolites.

Reaction steps:
1. reaction without a stored equation (RXN-23624)
2. reaction without a stored equation (RXN-23623)
3. reaction without a stored equation (RXN-23622)
4. reaction without a stored equation (RXN-23621)
5. chorismate + H2O => (3R,4R)-3,4-dihydroxycyclohexa-1,5-diene-1-carboxylate + pyruvate (EC 3.3.2.13; RXN-14939)
   enzyme: chorismatase, gene not recorded
6. reaction without a stored equation (RXN-23625)
7. reaction without a stored equation (RXN-23626)
8. reaction without a stored equation (RXN-23627)
9. reaction without a stored equation (RXN-23618)
10. reaction without a stored equation (RXN-23619)
11. reaction without a stored equation (RXN-23620)
12. reaction without a stored equation (RXN-23628)
13. L-lysine => L-pipecolate + ammonium (EC 4.3.1.28; RXN-13654)
   enzyme: L-lysine cyclodeaminase [Streptomyces hygroscopicus], encoded by rapL (M271_40660); cofactors: NAD+

Genes (1): rapL

Identifier: PWY-8424
Synonyms: FK520 biosynthesis
Pathway class: Toxin Biosynthesis
Expected taxonomic range: Streptomyces
